Regulon: HspR regulon
Species: Corynebacterium jeikeium K411
Database: RegPrecise 3
Biological process: Heat shock response
Effector: Heat shock
Regulator family: MerR
Regulator locus tag: jk0184
Regulog: HspR - Corynebacteriaceae
Regulator type: Transcription factor
Regulation mode: repressor
Size: 5 genes in 3 operons
Method: comparative genomics reconstruction; positions are relative to the first gene's start codon

Regulated operons:
Operon clpB
  Sites: TTGAGCGGAATAGACTCAA at -107 (score 6.4); TTGAGTCAGGTGTACTCAA at -77 (score 5)
  clpB (jk0201): ATP-dependent chaperone ClpB
Operon dnaK-grpE
  Site: TTGAGCGGGTTAAGCTCAA at -138 (score 5.1)
  dnaK (jk0179): Chaperone protein DnaK
  grpE (jk0180): Heat shock protein GrpE
Operon dnaJ-hspR
  Site: TTCAGCGCGGTAGACTCAA at -70 (score 4.8)
  dnaJ (jk0183): Chaperone protein DnaJ
  hspR (jk0184): Heat shock response transcriptional regulator HspR, MerR family
